MNXR146482: reaction in the MetaNetX namespace

Reaction: CMP (MNXM1103302) + a ganglioside GQ1balpha (d18:1(4E)) (MNXM147031) = CMP-N-acetylneuraminate (MNXM728327) + GT1b (MNXM732824)
Not balanced or not checked.

The same reaction in each source database:
- KEGG R05951: CMP-N-acetylneuraminate + GT1b <=> CMP + GQ1balpha
